RHEA:18957: (R)-limonene 6-monooxygenase

Enzyme classification: EC 1.14.14.53, (R)-limonene 6-monooxygenase
Equation: (4R)-limonene + reduced [NADPH--hemoprotein reductase] + O2 = (1R,5S)-carveol + oxidized [NADPH--hemoprotein reductase] + H2O + H(+)
Left side:
- (4R)-limonene: CHEBI:15382; formula C10H16, charge 0; SMILES C=C(C)[C@H]1CC=C(C)CC1
- reduced [NADPH--hemoprotein reductase]: GENERIC:11964; reactive part FMNH2 (CHEBI:57618)
- O2 [dioxygen]: CHEBI:15379; formula O2, charge 0; SMILES O=O
Right side:
- (1R,5S)-carveol [(+)-trans-carveol]: CHEBI:15388; formula C10H16O, charge 0; SMILES C=C(C)[C@H]1CC=C(C)[C@H](O)C1
- oxidized [NADPH--hemoprotein reductase]: GENERIC:11965; reactive part FMN (CHEBI:58210)
- H2O [water]: CHEBI:15377; formula H2O, charge 0; SMILES O
- H(+) [hydron]: CHEBI:15378; formula H, charge 1; SMILES [H+]
Reaction SMILES (left to right): [H][C@]1(C(=C)C)CC=C(C)CC1.CC1=C(C)C=C2C(=C1)NC1=C(NC(=O)NC1=O)N2C[C@H](O)[C@H](O)[C@H](O)COP(=O)([O-])[O-].O=O>>C=C(C)[C@H]1CC=C(C)[C@H](O)C1.CC1=C(C)C=C2C(=C1)/N=C1/C(=O)[N-]C(=O)N=C1N2C[C@H](O)[C@H](O)[C@H](O)COP(=O)([O-])[O-].[H]O[H].[H+]
Status: approved, chemically balanced.
Gene Ontology function: GO:0052741 (R)-limonene 6-monooxygenase activity
Cross-references: MetaCyc RXN-10746; KEGG R06119

Enzymes curated in Swiss-Prot (7 proteins, 4 organisms):
- Homo sapiens (Human): CYP2C9, Cytochrome P450 2C9 (P11712; experimental; PMID:11950794); CYP2C19, Cytochrome P450 2C19 (P33261; experimental; PMID:11950794)
- Origanum majorana (Sweet marjoram) (Majorana hortensis): CYP71D180, Cytochrome P450 71D180 (P0DO40; physiological direction left-to-right; experimental)
- Origanum vulgare (Wild marjoram): CYP71D180, Cytochrome P450 71D180 (P0DO39; physiological direction left-to-right; experimental); CYP71D181, Cytochrome P450 71D181 (P0DO41; physiological direction left-to-right; experimental)
- Thymus vulgaris (Thyme): CYP71D180, Cytochrome P450 71D180 (P0DO38; physiological direction left-to-right; experimental); CYP71D181, Cytochrome P450 71D181 (P0DO42; physiological direction left-to-right; experimental)

Literature: PMID:9662532
